# 2-methyl-3-oxopropanoate:NAD+ oxidoreductase (CoA-propanoylating)
KEGG reaction R00922

Equation
2-Methyl-3-oxopropanoate + CoA + NAD+ <=> Propanoyl-CoA + CO2 + NADH + H+

Compounds
* NAD+ (C00003, C21H28N7O14P2)
* NADH (C00004, C21H29N7O14P2)
* CoA (C00010, C21H36N7O16P3S)
* CO2 (C00011, CO2)
* H+ (C00080, H)
* Propanoyl-CoA (C00100, C24H40N7O17P3S)
* 2-Methyl-3-oxopropanoate (C00349, C4H6O3)

Substrate-product pairs
* NAD+ / NADH (RC00001)
* CoA / Propanoyl-CoA (RC00004)
* Propanoyl-CoA / 2-Methyl-3-oxopropanoate (RC02817)

Pathways
* Valine, leucine and isoleucine degradation (map00280)

Enzymes
* methylmalonate-semialdehyde dehydrogenase (CoA-acylating) (EC 1.2.1.27)

Orthologs
* malonate-semialdehyde dehydrogenase (acetylating) / methylmalonate-semialdehyde dehydrogenase (mmsA, iolA, K00140): human ALDH6A1; Arabidopsis ALDH6B2

Cross-references
* RHEA: 20807
